MNXR147896: caldesmon-phosphatase

Reaction: Caldesmon (MNXM16501) + phosphate (MNXM9) = a caldesmon phosphate (MNXM732432) + H2O (WATER)
Not balanced or not checked.
Compounds:
- Caldesmon (MNXM16501; keggC:C00759)
- phosphate (MNXM9; chebi:43474), HO4P, charge -2, SMILES [H]OP(=O)([O-])[O-]
- a caldesmon phosphate (MNXM732432; metacycM:Phosphorylated-Caldesmon-Proteins)
- H2O (WATER; mnx:WATER), H2O, charge 0, SMILES [H]O[H]
EC numbers: 3.1.3.55 (caldesmon-phosphatase)

The same reaction in each source database:
- MetaCyc CALDESMON-PHOSPHATASE-RXN: a caldesmon phosphate + H2O => a caldesmon + phosphate
